(6E)-8-hydroxygeraniol + NAD(+) = (6E)-8-hydroxygeranial + NADH + H(+)
Rhea reaction RHEA:58848

Left side:
- (6E)-8-hydroxygeraniol: CHEBI:64235; formula C10H18O2, charge 0; SMILES C/C(=C\CC/C(C)=C/CO)CO
- NAD(+) [NAD(1−)]: CHEBI:57540; formula C21H26N7O14P2, charge -1; SMILES NC(=O)c1ccc[n+]([C@@H]2O[C@H](COP(=O)([O-])OP(=O)([O-])OC[C@H]3O[C@@H](n4cnc5c(N)ncnc54)[C@H](O)[C@@H]3O)[C@@H](O)[C@H]2O)c1
Right side:
- (6E)-8-hydroxygeranial: CHEBI:64238; formula C10H16O2, charge 0; SMILES C/C(=C\CC/C(C)=C/C=O)CO
- NADH [NADH(2−)]: CHEBI:57945; formula C21H27N7O14P2, charge -2; SMILES NC(=O)C1=CN([C@@H]2O[C@H](COP(=O)([O-])OP(=O)([O-])OC[C@H]3O[C@@H](n4cnc5c(N)ncnc54)[C@H](O)[C@@H]3O)[C@@H](O)[C@H]2O)C=CC1
- H(+) [hydron]: CHEBI:15378; formula H, charge 1; SMILES [H+]
Reaction SMILES (left to right): C/C(=C\CC/C(C)=C/CO)CO.NC(=O)C1=CC=C[N+]([C@@H]2O[C@H](COP(=O)([O-])OP(=O)([O-])OC[C@H]3O[C@@H](N4C=NC5=C4N=CN=C5N)[C@H](O)[C@@H]3O)[C@@H](O)[C@H]2O)=C1>>C/C(=C\CC/C(C)=C/C=O)CO.NC(=O)C1=CN([C@@H]2O[C@H](COP(=O)([O-])OP(=O)([O-])OC[C@H]3O[C@@H](N4C=NC5=C4N=CN=C5N)[C@H](O)[C@@H]3O)[C@@H](O)[C@H]2O)C=CC1.[H+]
Status: approved, chemically balanced.
Gene Ontology function: GO:0004022 alcohol dehydrogenase (NAD+) activity
Specific form of: a primary alcohol + NAD(+) = an aldehyde + NADH + H(+) (RHEA:10736)

Enzymes curated in Swiss-Prot (2 proteins, 2 organisms):
- Catharanthus roseus (Madagascar periwinkle) (Vinca rosea): 8HGO, 8-hydroxygeraniol oxidoreductase (W8JWV8; physiological direction left-to-right and right-to-left; experimental; PMID:24710322)
- Tanacetum cinerariifolium (Dalmatian daisy) (Chrysanthemum cinerariifolium): ADH2, Alcohol dehydrogenase 2 (A0A2I7G3B3; physiological direction left-to-right; experimental; PMID:29122986)

Literature: PMID:25378387, PMID:24710322, PMID:29122986
